Automatic matches of the figure's words to Homo sapiens gene names (unchecked): BMP2, TLR4, TRPV4, TRADD, FADD, TRAF2, MMP1, MTOR, CTNNB1, RHOA, TRAF6, SOX9, NFATC1

Caption: Mechanisms of EA in Treating KOA through Inhibition of Inflammatory Responses and Cartilage Repair (By Figdraw). Pro-inflammatory factors such as TNF-α and IL-1β induce inflammatory responses, expression of matrix-degrading enzymes (eg, MMPs), and apoptosis by activating the NF-κB and MAPK pathways (including JNK/p38). In contrast, the BMP2/Wnt pathway promotes chondrogenic differentiation (upregulation of SOX9) via Smad1/5/8 and β-catenin; however, its overactivation can lead to hypertrophy and degeneration. The Notch pathway inhibits differentiation and synergizes with NF-κB to exacerbate inflammation. TGF-β counteracts inflammation through Smad2/3 and promotes matrix synthesis (eg, upregulation of COL-I and TIMP-1) to maintain homeostasis. Additionally, miRNAs (eg, miR-146a exerting anti-inflammatory effects and miR-155 promoting inflammation) and oxidative stress (via ROS/Caspase) further fine-tune this balance. The interplay among these pathways determines chondrocyte fate: an imbalance favoring inflammatory and catabolic signals leads to degeneration, whereas reparative and anabolic signals support homeostasis. These findings suggest that effective therapeutic strategies may require multi-target interventions, such as suppressing NF-κB while enhancing TGF-β/BMP2 signaling
Paper: Advances in Electroacupuncture for Treatment of Knee Osteoarthritis: Mechanisms, Efficacy, and Future Directions. Xiaohong Wu, et al. J Pain Res. 2025;18(NA). PMC12495921, F3
Pathway figure: EA in Treating KOA through Inhibition of Inflammatory Responses and Cartilage Repair (By Figdraw)
